KICSTOR complex
Homo sapiens, CORUM

KICSTOR localizes to lysosomes; binds andrecruits GATOR1, but not GATOR2, to the lysosomal surface; and is necessary for the interaction of GATOR1 with its substrates, the Rag GTPases, and with GATOR2.HEK293T cells that lack any of the KICSTOR subunits, amino acid deprivation did not inhibit mTORC1 signalling, or induce autophagy.

Functions: regulation of autophagy; lysosome localization; negative regulation of TORC1 signaling
Cell line: HEK293T cells
Purification: anti tag coimmunoprecipitation; molecular sieving
Reference: PMID 28199306

Subunits (4):
- ITFG2 (integrin alpha FG-GAP repeat containing 2): KICSTOR complex protein ITFG2
- KICS2 (KICSTOR subunit 2): KICSTOR subunit 2
- KPTN (kaptin, actin binding protein): KICSTOR complex protein kaptin
- SZT2 (SZT2 subunit of KICSTOR complex): KICSTOR complex protein SZT2
